A KEGG ortholog group

## Functional classification
* KEGG Orthology (KO) > Brite Hierarchies > Protein families: signaling and cellular processes > Transporters
* Transporters > Other transporters > Pores ion channels

The ortholog described above: bestrophin-4
KEGG ortholog K13881
Symbol: BEST4, VMD2L2

## Genes in model organisms
* Homo sapiens (human): BEST4
* Rattus norvegicus (rat): Best4
* Danio rerio (zebrafish): best4

## Cross-references
* GO: 0005254
* TC: 1.A.46.1

## References
* Kranjc A et al. Regulation of bestrophins by Ca2+: a theoretical and experimental study. PLoS One 4:e4672 (2009) doi:10.1371/journal.pone.0004672
* Stohr H et al. Three novel human VMD2-like genes are members of the evolutionary highly conserved RFP-TM family. Eur J Hum Genet 10:281-4 (2002) doi:10.1038/sj.ejhg.5200796
